Pathway figure: Myeloid-specific GPCR kinase-2 negatively regulates NFKB1p105-ERK pathway and limits endotoxemic shock in mice
Paper: Myeloid-specific GPCR kinase-2 negatively regulates NFκB1p105-ERK pathway and limits endotoxemic shock in mice. Sonika Patial, et al. J Cell Physiol. ;226(3):627-637. PMC3013243, Figure 9
Text mining of the figure suggests these Homo sapiens genes: TLR4, GRK2, IL1B

Caption: TLR4 activates ERK pathway via IKKβ-mediated phosphorylation of p105. Based on the results presented here, we propose that GRK2 negatively regulates IKKβ-induced p105 phosphorylation and therefore the ERK pathway. Because p105 phosphorylation is also essential for p50 mediated NFκB activation, negative regulation of p105 by GRK2 also modulates a subset of cytokines that are regulated by this pathway. Note that there are two exceptions: 1. Because MCP-1 was inhibited by ERK inhibitor but not by the IKKβ inhibitor, it is possible that MCP-1 is being regulated by GRK2 in an ERK-dependent but p105-independent mechanism. 2. Also, because MIP1α was modestly inhibited by PD98059, it is possible that a small component of the ERK pathway may also regulate MIP1α. Previous studies in primary macrophages and neutrophils have demonstrated that TLR4 activation increases the expression of GRK2 significantly and thus GRK2 might act as a negative feedback regulator for TLR4 signaling.
